Dichlorodiphenyldichloroethane
Danio rerio, Comparative Toxicogenomics Database, MeSH D003632

Interactions in context:
- Dichlorodiphenyldichloroethane inhibits the reaction [[6-fluorotestosterone co-treated with Norgestrel] binds to and results in increased activity of AR protein] (PMID 33049310)
- Dichlorodiphenyldichloroethane binds to and results in increased activity of ESR1 protein (PMID 33049310)
- Dichlorodiphenyldichloroethane binds to and results in increased activity of ESR2A protein (PMID 33049310)
- Dichlorodiphenyldichloroethane binds to and results in increased activity of ESR2B protein (PMID 33049310)
- Dichlorodiphenyldichloroethane binds to and results in increased activity of PPARG protein (PMID 33049310)
- Dichlorodiphenyldichloroethane binds to and results in increased activity of THRAA protein (PMID 33049310)
- Dichlorodiphenyldichloroethane binds to and results in decreased activity of THRB protein (PMID 33049310)
